One subsystem of OptFlux repository model iOD907, a genome-scale metabolic model of Kluyveromyces lactis NRRL Y-1140: 1 reaction and 1 gene.

- C00002 ATP + C00031 D-Glucose -> C00092_D-Glucose 6-phosphate_C6H13O9P + C00008 ADP in the cytoplasmic. R00299 C3 (ATP+D-Glucose=>ADP+D-Glucose6-phosphate) (EC 2.7.1.2), encoded by GLK1_KLLA0C01155g. KEGG R00299.

Subsystem: Butirosin and neomycin biosynthesis and Streptomycin biosynthesis